Caption: Overview of Wnt/β-catenin signaling pathway.
Paper: Ethnomedicinal uses of Indian spices used for cancer treatment: A treatise on structure-activity relationship and signaling pathways. Neetu Singh, et al. Curr Res Food Sci. 2022;5:1845-1872. PMC9579211, F2
Pathway figure: Ethnomedicinal uses of Indian spices used for cancer treatment: A treatise on structure-activity relationship and signaling pathways
